Organism: Homo sapiens
Source: miRTarBase
Content: experimentally tested microRNA to target interactions; genes are those of the organism named

Weak evidence from HITS-CLIP, PMID 19536157 (38):
- ZNF669 (zinc finger protein 669)
- POLR2E (RNA polymerase II, I and III subunit E)
- NOAZFP (nucleolar atypical zinc finger)
- LRSAM1 (leucine rich repeat and sterile alpha motif containing 1)
- NLRP10 (NLR family pyrin domain containing 10)
- TGFA (transforming growth factor alpha)
- MTRF1L (mitochondrial translation release factor 1 like)
- TRAF2 (TNF receptor associated factor 2)
- BKGD (beta-keto-L-gulonate decarboxylase)
- FTCD (formimidoyltransferase cyclodeaminase)
- PLXNA2 (plexin A2)
- WDPCP (WD repeat containing planar cell polarity effector)
- PIAS2 (protein inhibitor of activated STAT 2)
- TMEM201 (transmembrane protein 201)
- ARL3 (ARF like GTPase 3)
- GPR146 (G protein-coupled receptor 146)
- TFAP2B (transcription factor AP-2 beta)
- CYP20A1 (cytochrome P450 family 20 subfamily A member 1)
- QRFPR (pyroglutamylated RFamide peptide receptor)
- UEVLD (UEV and lactate/malate dehyrogenase domains)
- CYB561D1 (cytochrome b561 family member D1)
- FGF2 (fibroblast growth factor 2)
- SDR9C7 (short chain dehydrogenase/reductase family 9C member 7)
- PEBP1 (phosphatidylethanolamine binding protein 1)
- ALDH1L2 (aldehyde dehydrogenase 1 family member L2)
- ADCYAP1 (adenylate cyclase activating polypeptide 1)
- RAB21 (RAB21, member RAS oncogene family)
- PEX26 (peroxisomal biogenesis factor 26)
- RDH13 (retinol dehydrogenase 13)
- CABP4 (calcium binding protein 4)
- ZSWIM9 (zinc finger SWIM-type containing 9)
- ZNF236 (zinc finger protein 236)
- RETSAT (retinol saturase)
- RAB3C (RAB3C, member RAS oncogene family)
- LINGO2 (leucine rich repeat and Ig domain containing 2)
- MFSD6 (major facilitator superfamily domain containing 6)
- HMGCLL1 (3-hydroxy-3-methylglutaryl-CoA lyase like 1)
- TMEM151A (transmembrane protein 151A)

Weak evidence from HITS-CLIP, PMID 21572407 (1):
ESYT2

Weak evidence from HITS-CLIP, PMID 22927820 (5):
- F2R (coagulation factor II thrombin receptor)
- ENTPD4 (ectonucleoside triphosphate diphosphohydrolase 4)
- TMEM186 (transmembrane protein 186)
- ZSCAN2 (zinc finger and SCAN domain containing 2)
- CCDC30 (coiled-coil domain containing 30)

Weak evidence from HITS-CLIP, PMID 23313552 (25):
- APOL1 (apolipoprotein L1)
- C15orf40 (chromosome 15 open reading frame 40)
- CLPX (caseinolytic mitochondrial matrix peptidase chaperone subunit X)
- CNDP1 (carnosine dipeptidase 1)
- CREM (cAMP responsive element modulator)
- DNAL1 (dynein axonemal light chain 1)
- EPDR1 (ependymin related 1)
- FAM151B (family with sequence similarity 151 member B)
- FAM153B (family with sequence similarity 153 member B)
- FANCM (FA complementation group M)
- FPR1 (formyl peptide receptor 1)
- HNRNPA1 (heterogeneous nuclear ribonucleoprotein A1)
- HNRNPA1L2 (heterogeneous nuclear ribonucleoprotein A1 like 2)
- HPSE (heparanase)
- LGSN (lengsin, lens protein with glutamine synthetase domain)
- NUP210 (nucleoporin 210)
- PGM2L1 (phosphoglucomutase 2 like 1)
- PTCHD3 (patched domain containing 3 (gene/pseudogene))
- SAMD8 (sterile alpha motif domain containing 8)
- SCN2B (sodium voltage-gated channel beta subunit 2)
- SNIP1 (Smad nuclear interacting protein 1)
- WFDC6 (WAP four-disulfide core domain 6)
- ZBTB8B (zinc finger and BTB domain containing 8B)
- ZNF707 (zinc finger protein 707)
- ZNF865 (zinc finger protein 865)

Weak evidence from HITS-CLIP, PMID 23824327 (301):
ABHD15, ABHD2, ABL2, ACAD8, ACBD7, ACO1, ADK, AGMO, AGO3, AGTRAP, AKIRIN1, ALDH5A1, ALDH7A1, ALDOA, ANAPC1, ANGEL1, ANO7, AOPEP, AP1S3, AP3M1, APOBEC3A, APTX, ARHGEF39, ARIH2OS, ARK2C,
ARL10, AS3MT, ASB16, ATP6AP1L, BACE2, BRMS1L, C1orf220, C20orf144, C3orf62, CAPZA2, CAV2, CCBE1, CD96, CDT1, CDX2, CEACAM5, CENPBD1P, CEP135, CEP43, CEP76, CERS4, COMMD2, CORO2A, CPM, CRCP,
CSNK1E, CTCFL, CTIF, CYCS, DCP1A, DCTN5, DDX51, DENND5B, DHODH, DHTKD1, DNAAF10, DPP9, DSN1, DSTYK, E2F2, EHD3, ELOC, EMC7, ERCC1, F2, FAM227A, FAM241A, FBXO47, FIG4, FKBP14,
FKTN, FOXE1, FOXO3, FRMD8, GALM, GALNT6, GATC, GBP4, GGPS1, GINS2, GIPC1, GJD3, GK5, GLYAT, GNB5, GNL3L, GRK3, GRK4, GRM6, GSR, GTF2H2, GTF2H2C, GTF2H5, GXYLT2, H2BC11,
HFE, HINFP, HM13, HMGB1, HRH4, HS3ST1, HSPA4L, HSPE1-MOB4, ICA1L, IFT38, IKZF3, IMP4, IMPA2, INO80, IRGQ, KARS1, KCNH6, KCNJ6, KCNMB1, KDSR, KIAA0408, KIAA1614, KIAA1958, KIF1C, KLHL27,
KLK2, KPNA6, KREMEN1, LACTB, LAIR1, LATS1, LAX1, LCTL, LEAP2, LETM2, LINC02908, LRG1, LRIF1, LRP10, LRRC27, LRRC58, LSAMP, LZTR1, MACC1, MARCHF7, MCM8, MEAF6, MED28, MESD, MIGA1,
MIPOL1, MOB4, MPLKIP, MPPE1, MRE11, MRM3, MTCL3, MTRNR2L5, MYOZ3, NAGK, NDUFV3, NEK9, NFATC2IP, NME6, NMNAT1, NOL10, NPR1, NQO2, NSMCE2, NT5C2, NWD1, NXPE1, OCIAD2, OGFOD1, OGFOD3,
ORAI2, PARD6G, PCCB, PCDHA6, PDCD4, PDE12, PDE4C, PGBD4, PHLDA3, PIGO, PIWIL1, PLEKHM3, PLEKHO1, PLPP3, PNPLA3, POC1A, POFUT1, POLQ, PPIE, PPM1K, PPP1R3B, PRKCA, PRKX, PRPF38A, PSME3IP1,
PURB, PXMP4, QTMAN, RAD51, RASSF6, RBM20, RBM3, RBM43, RGS17, RILPL1, RNF11, RNF157, RNF19B, RNF216, RPL24, RPL37, RREB1, RRP36, RSKR, RSL1D1, SAR1A, SEC23IP, SENP8, SEPTIN14, SH3D19,
SHROOM4, SIGLEC9, SIK2, SIRAL2, SLC1A5, SLC25A33, SLC25A37, SLC25A45, SLC30A5, SLC31A1, SLC35F5, SLC35F6, SLC38A9, SLC43A2, SLC4A4, SLC7A11, SLC7A14, SMAGP, SP110, SPCS1, SPIC, SPIRE2, SPTY2D1, SSR1, STRIP2,
SYAP1, TACR2, TAS2R5, TCEANC2, TENT5A, TGOLN2, THAP1, TIMM29, TMCO1, TMEM106B, TMEM132C, TMEM231, TMEM233, TMEM78, TOP3A, TPCN2, TRIM72, TTLL12, TTR, UBN2, USP1, VEZT, VN1R1, VTA1, WDR12,
WDR31, WNT2B, XIAP, ZBTB16, ZDHHC15, ZFP30, ZMYM1, ZNF106, ZNF283, ZNF329, ZNF347, ZNF487, ZNF488, ZNF551, ZNF554, ZNF566, ZNF573, ZNF584, ZNF667, ZNF677, ZNF682, ZNF70, ZNF716, ZNF786, ZNF860,
ZNF91

Weak evidence from HITS-CLIP, PMID 24906430 (6):
SYK, DARS2, MCTS1, GTPBP1, YAE1, RNF149

Weak evidence from HITS-CLIP, PMID 27418678 (5):
- FDFT1 (farnesyl-diphosphate farnesyltransferase 1)
- GJA9 (gap junction protein alpha 9)
- MTG2 (mitochondrial ribosome associated GTPase 2)
- RTTN (rotatin)
- ZRSR2P1 (ZRSR2 pseudogene 1)

Weak evidence from HITS-CLIP, PMID 28735896 (1):
AFF2

Weak evidence from PAR-CLIP, HITS-CLIP, PMID 21572407 (1):
KDELR1

Weak evidence from PAR-CLIP, PMID 20371350 (2):
- MPRIP (myosin phosphatase Rho interacting protein)
- MKI67 (marker of proliferation Ki-67)

Weak evidence from PAR-CLIP, PMID 21572407 (6):
SSPN, RXRA, BAG4, PPP1CC, SATB2, NDUFS1

Weak evidence from PAR-CLIP, PMID 22012620 (5):
- C6orf47 (chromosome 6 open reading frame 47)
- C3orf52 (chromosome 3 open reading frame 52)
- BCL2L1 (BCL2 like 1)
- SRPK1 (SRSF protein kinase 1)
- BCL2L2 (BCL2 like 2)

Weak evidence from PAR-CLIP, PMID 22100165 (1):
RIMS4

Weak evidence from PAR-CLIP, PMID 22291592 (1):
- ZNF169 (zinc finger protein 169)

Weak evidence from PAR-CLIP, PMID 23446348 (2):
KIF14, LY6K

Weak evidence from PAR-CLIP, PMID 23592263 (13):
- CES2 (carboxylesterase 2)
- CTC1 (CST telomere replication complex component 1)
- CTNS (cystinosin, lysosomal cystine transporter)
- FEM1A (fem-1 homolog A)
- KCTD20 (potassium channel tetramerization domain containing 20)
- PER1 (period circadian regulator 1)
- PPIA (peptidylprolyl isomerase A)
- SLC26A2 (solute carrier family 26 member 2)
- TM4SF5 (transmembrane 4 L six family member 5)
- TMEM126B (transmembrane protein 126B)
- UQCR11 (ubiquinol-cytochrome c reductase, complex III subunit XI)
- YY1 (YY1 transcription factor)
- ZNF556 (zinc finger protein 556)

Weak evidence from PAR-CLIP, PMID 23708386 (1):
- CHST12 (carbohydrate sulfotransferase 12)

Weak evidence from PAR-CLIP, PMID 24398324 (1):
- PISD (phosphatidylserine decarboxylase)

Weak evidence from PAR-CLIP, PMID 26701625 (7):
TPI1, HMGA1, IFNLR1, FZR1, FBXW8, SH2D5, RGP1

Weak evidence from PAR-CLIP, PMID 27292025 (79):
- ABCG8 (ATP binding cassette subfamily G member 8)
- AGO4 (argonaute RISC component 4)
- AGTPBP1 (ATP/GTP binding carboxypeptidase 1)
- ANKRD62 (ankyrin repeat domain 62)
- ARFGEF3 (ARFGEF family member 3)
- BAIAP2L1 (BAR/IMD domain containing adaptor protein 2 like 1)
- BMPR1A (bone morphogenetic protein receptor type 1A)
- C11orf98 (chromosome 11 open reading frame 98)
- CDC14B (cell division cycle 14B)
- CENPI (centromere protein I)
- CFAP68 (cilia and flagella associated protein 68)
- CKS1B (CDC28 protein kinase regulatory subunit 1B)
- CLDN16 (claudin 16)
- CLNK (cytokine dependent hematopoietic cell linker)
- CLPB (ClpB family mitochondrial disaggregase)
- CNNM1 (cyclin and CBS domain divalent metal cation transport mediator 1)
- DNASE2 (deoxyribonuclease 2, lysosomal)
- ECHDC3 (enoyl-CoA hydratase domain containing 3)
- EID2B (EP300 interacting inhibitor of differentiation 2B)
- ERCC6L2 (ERCC excision repair 6 like 2)
- ETFDH (electron transfer flavoprotein dehydrogenase)
- FCAR (Fc alpha receptor)
- GJC1 (gap junction protein gamma 1)
- GMEB1 (glucocorticoid modulatory element binding protein 1)
- GOLGA2 (golgin A2)
- GPBP1 (GC-rich promoter binding protein 1)
- GPN1 (GPN-loop GTPase 1)
- GPN2 (GPN-loop GTPase 2)
- GTF3C6 (general transcription factor IIIC subunit 6)
- GTPBP10 (GTP binding protein 10)
- IFT22 (intraflagellar transport 22)
- IL17RD (interleukin 17 receptor D)
- ITGA2 (integrin subunit alpha 2)
- KIF3A (kinesin family member 3A)
- KLHL36 (kelch like family member 36)
- KNSTRN (kinetochore localized astrin (SPAG5) binding protein)
- LINC01560 (long independently transcribed non-coding RNA 1560)
- LMAN2L (lectin, mannose binding 2 like)
- MARVELD3 (MARVEL domain containing 3)
- MED29 (mediator complex subunit 29)
- METTL2B (methyltransferase 2B, tRNA N3-cytidine)
- MINDY1 (MINDY lysine 48 deubiquitinase 1)
- MRNIP (MRN complex interacting protein)
- MSRB2 (methionine sulfoxide reductase B2)
- NCOA7 (nuclear receptor coactivator 7)
- NUP42 (nucleoporin 42)
- PALM2AKAP2 (PALM2 and AKAP2 fusion)
- PCNX2 (pecanex 2)
- PROSER2 (proline and serine rich 2)
- RABGAP1L (RAB GTPase activating protein 1 like)
- RABL3 (RAB, member of RAS oncogene family like 3)
- RFC2 (replication factor C subunit 2)
- SAMHD1 (SAM and HD domain containing deoxynucleoside triphosphate triphosphohydrolase 1)
- SDHAF1 (succinate dehydrogenase complex assembly factor 1)
- SEC22A (SEC22 homolog A, vesicle trafficking protein)
- SGO1 (shugoshin 1)
- SKP1 (S-phase kinase associated protein 1)
- SLC25A15 (solute carrier family 25 member 15)
- SLC28A2 (solute carrier family 28 member 2)
- SPIB (Spi-B transcription factor)
- SPPL2A (signal peptide peptidase like 2A)
- STPG1 (sperm tail PG-rich repeat containing 1)
- TARS2 (threonyl-tRNA synthetase 2, mitochondrial)
- THAP6 (THAP domain containing 6)
- TIGAR (TP53 induced glycolysis regulatory phosphatase)
- TIGD2 (tigger transposable element derived 2)
- TIPE1 (TNF alpha induced protein 8 like 1)
- TLR10 (toll like receptor 10)
- TMEM154 (transmembrane protein 154)
- TOR1AIP1 (torsin 1A interacting protein 1)
- TPMT (thiopurine S-methyltransferase)
- TTC9C (tetratricopeptide repeat domain 9C)
- TXK (TXK tyrosine kinase)
- UGGT2 (UDP-glucose glycoprotein glucosyltransferase 2)
- WIPF2 (WAS/WASL interacting protein family member 2)
- ZBTB3 (zinc finger and BTB domain containing 3)
- ZFP14 (ZFP14 zinc finger protein)
- ZNF623 (zinc finger protein 623)
- ZNF844 (zinc finger protein 844)

microRNA: hsa-miR-1976
